Ptpn12: innate immunity interactions
Curated in InnateDB. Organism: Mus musculus.

- Ptpn12 interacts with Ceacam1 (physical association; Ceacam1 dna). anti bait coimmunoprecipitation, epithelial cell, embryonic kidney cell line, PMID 9867848
- Ptpn12 interacts with Shc1 (physical association). anti tag coimmunoprecipitation, fibroblast, embryonic fibroblast cell line, PMID 12052829; affinity chromatography technology, PMID 20697350